EC 4.2.1.136: ADP-dependent NAD(P)H-hydrate dehydratase (BRENDA)
Reaction: ADP + (6S)-6beta-hydroxy-1,4,5,6-tetrahydronicotinamide-adenine dinucleotide = AMP + phosphate + NADH
Class: Lyases > Carbon-oxygen lyases > Hydro-lyases
Synonyms: ADP/ATP-dependent NAD(P)H-hydrate dehydratase, Carkd, NAD(P)HX dehydratase, NADHX dehydratase, Tm0922, YjeF, YKL151C, YxkO
MetaCyc pathways: NADH repair (prokaryotes); NADPH repair (prokaryotes)

Marbaix, A.; Noël, G.; Detroux, A.; Vertommen, D.; Van Schaftingen, E.; Linster, C. Extremely conserved ATP- or ADP-dependent enzymatic system for nicotinamide nucleotide (2011), J. Biol. Chem., 286, 41246-41252.
Organisms: Escherichia coli, Mus musculus, Saccharomyces cerevisiae
Substrates and products: ADP + NADHX -> AMP + phosphate + NADH (YjeF is bi-functional and ADP-dependent. YjeF not only dehydrates (S)-NAD(P)HX, but also interconverts (R)- and (S)-NAD(P)HX. For YjeF, (S)-NADPHX is a better substrate for this enzyme than (S)-NADHX, as indicated by a 2fold higher catalytic efficiency with (S)-NADPHX) [Escherichia coli]; ATP + NADHX -> ADP + phosphate + NADH (the resulting mixture contains, in addition to (S)-NAD(P)HX and (R)-NAD(P)HX (in a 60:40 ratio), non-reacted NAD(P)H and cyclic forms derived from NAD(P)HX. (S)-NADPHX is a better substrate for this enzyme than (S)-NADHX, as indicated by a 2fold higher catalytic efficiency with (S)-NADPHX) [Saccharomyces cerevisiae]; ATP + NADHX -> ADP + phosphate + NADH (the resulting mixture contains, in addition to (S)-NAD(P)HX and (R)-NAD(P)HX (in a 60:40 ratio), non-reacted NAD(P)H and cyclic forms derived from NAD(P)HX. For Carkd, a 4fold higher Vmax value is found when (S)-NADPHX is used as a substrate instead of (S)-NADHX) [Mus musculus]
pH optimum: 7.1 (assay at) [Mus musculus, Saccharomyces cerevisiae]
Temperature optimum: 30 °C (assay at) [Mus musculus, Saccharomyces cerevisiae]
Cloning: expressed in Escherichia coli as a His-tagged fusion protein [Mus musculus, Saccharomyces cerevisiae]
Purification: ammonium sulfate and further purification using three successive chromatographic steps on Blue Trisacryl, Source 30Q and superdex 200 [Mus musculus, Saccharomyces cerevisiae]
Names used: Carkd [Mus musculus]; NADHX dehydratase [Mus musculus, Saccharomyces cerevisiae]; YjeF [Escherichia coli]; YKL151C [Saccharomyces cerevisiae]

Niehaus, T.D.; Richardson, L.G.; Gidda, S.K.; Elbadawi-Sidhu, M.; Meissen, J.K.; Mullen, R.T.; Fiehn, O.; Hanson, A.D. Plants utilize a highly conserved system for repair of NADH and NADPH hydrates (2014), Plant Physiol., 165, 52-61.
Organisms: Arabidopsis thaliana, Arabidopsis thaliana Columbia-0, Zea mays, Arabidopsis thaliana Col-0
Protein: At5g19150 (Q94AF2) [Arabidopsis thaliana, Arabidopsis thaliana Columbia-0]; A0A3L6F337 [Zea mays]
Natural substrates and products: ATP + (6S)-6beta-hydroxy-1,4,5,6-tetrahydronicotinamide-adenine dinucleotide -> ADP + phosphate + NADH [Arabidopsis thaliana, Zea mays, Arabidopsis thaliana Col-0, Arabidopsis thaliana Columbia-0]; ATP + (6S)-6beta-hydroxy-1,4,5,6-tetrahydronicotinamide-adenine dinucleotide phosphate -> ADP + phosphate + NADPH [Arabidopsis thaliana, Zea mays, Arabidopsis thaliana Col-0, Arabidopsis thaliana Columbia-0]
Cofactors: ADP (dependent on) [Arabidopsis thaliana, Zea mays]
Metals and ions: Mg2+ (required) [Arabidopsis thaliana, Zea mays]
KM: 0.00069 mM for (6S)-6beta-hydroxy-1,4,5,6-tetrahydronicotinamide-adenine dinucleotide phosphate (pH 8.0, 22°C) [Arabidopsis thaliana]; 0.00086 mM for (6S)-6beta-hydroxy-1,4,5,6-tetrahydronicotinamide-adenine dinucleotide (pH 8.0, 22°C) [Zea mays]; 0.00089 mM for (6S)-6beta-hydroxy-1,4,5,6-tetrahydronicotinamide-adenine dinucleotide phosphate (pH 8.0, 22°C) [Zea mays]; 0.00115 mM for (6S)-6beta-hydroxy-1,4,5,6-tetrahydronicotinamide-adenine dinucleotide (pH 8.0, 22°C) [Arabidopsis thaliana]
kcat: 0.26 s-1 for (6S)-6beta-hydroxy-1,4,5,6-tetrahydronicotinamide-adenine dinucleotide (pH 8.0, 22°C) [Arabidopsis thaliana]; 0.3 s-1 for (6S)-6beta-hydroxy-1,4,5,6-tetrahydronicotinamide-adenine dinucleotide (pH 8.0, 22°C) [Zea mays]; 0.34 s-1 for (6S)-6beta-hydroxy-1,4,5,6-tetrahydronicotinamide-adenine dinucleotide phosphate (pH 8.0, 22°C) [Arabidopsis thaliana]; 0.38 s-1 for (6S)-6beta-hydroxy-1,4,5,6-tetrahydronicotinamide-adenine dinucleotide phosphate (pH 8.0, 22°C) [Zea mays]
kcat/KM: 262 mM-1 s-1 for (6S)-6beta-hydroxy-1,4,5,6-tetrahydronicotinamide-adenine dinucleotide (pH 8.0, 22°C) [Arabidopsis thaliana]; 358 mM-1 s-1 for (6S)-6beta-hydroxy-1,4,5,6-tetrahydronicotinamide-adenine dinucleotide (pH 8.0, 22°C) [Zea mays]; 509 mM-1 s-1 for (6S)-6beta-hydroxy-1,4,5,6-tetrahydronicotinamide-adenine dinucleotide phosphate (pH 8.0, 22°C) [Arabidopsis thaliana]; 524 mM-1 s-1 for (6S)-6beta-hydroxy-1,4,5,6-tetrahydronicotinamide-adenine dinucleotide phosphate (pH 8.0, 22°C) [Zea mays]
Function: malfunction (ablation of the Arabidopsis dehydratase gene raises seedling levels of all NADHX forms by 20 to 40fold, and levels of one NADPHX form by 10 to 30fold) [Arabidopsis thaliana]; metabolism (plants have a canonical two-enzyme NAD(P)HX repair system that is directed to three subcellular compartments via the use of alternative translation start sites) [Arabidopsis thaliana, Zea mays]; physiological function (NADH and NADPH undergo spontaneous and enzymatic reactions that produce R and S forms of NAD(P)H hydrates [NAD(P)HX], which are not electron donors and inhibit various dehydrogenases. The NAD(P)HX dehydratase is able to reconvert (S)-NAD(P)HX to NAD(P)H in an ATP-dependent manner) [Arabidopsis thaliana, Zea mays]
Localisation: chloroplast [Arabidopsis thaliana, Zea mays]; cytosol [Arabidopsis thaliana, Zea mays]; mitochondrion [Arabidopsis thaliana, Zea mays]; the NAD(P)HX dehydratase co-localizes with an epimerase, that rapidly interconverts (R)- and (S)-NAD(P)HX [Arabidopsis thaliana, Zea mays]
Source tissue: leaf [Arabidopsis thaliana, Zea mays]; seedling [Arabidopsis thaliana]
Variants: construction of enzyme knockout lines using T-DNA insertion, phenotype, overview [Arabidopsis thaliana]
pH optimum: 8 (assay at) [Arabidopsis thaliana, Zea mays]
Temperature optimum: 22 °C (assay at) [Arabidopsis thaliana, Zea mays]
Cloning: transient expression of GFP-tagged enzyme in Nicotiana tabacum BY-2 cells, expression of N-terminally His-tagged mature dehydratase in Escherichia coli strain BL21 (DE3) RIPL [Arabidopsis thaliana]
Purification: recombinant N-terminally His-tagged mature dehydratase from Escherichia coli strain BL21 (DE3) RIPL by nickel affinity chromatography [Arabidopsis thaliana]
Names used: NAD(P)HX dehydratase [Arabidopsis thaliana, Zea mays]

Shumilin, I.A.; Cymborowski, M.; Chertihin, O.; Jha, K.N.; Herr, J.C.; Lesley, S.A.; Joachimiak, A.; Minor, W. Identification of unknown protein function using metabolite cocktail screening (2012), Structure, 20, 1715-1725.
Organisms: Bacillus subtilis, Thermotoga maritima
Protein: nnrD (P94368) [Bacillus subtilis]; nnr (Q9X024) [Thermotoga maritima]
Substrates and products: ADP + (6S)-6beta-hydroxy-1,4,5,6-tetrahydronicotinamide-adenine dinucleotide -> AMP + phosphate + NADH [Thermotoga maritima, Bacillus subtilis]; ADP + (6S)-6beta-hydroxy-1,4,5,6-tetrahydronicotinamide-adenine dinucleotide phosphate -> AMP + phosphate + NADPH [Thermotoga maritima, Bacillus subtilis]; ATP + (6S)-6beta-hydroxy-1,4,5,6-tetrahydronicotinamide-adenine dinucleotide -> ADP + phosphate + NADH [Thermotoga maritima, Bacillus subtilis]; ATP + (6S)-6beta-hydroxy-1,4,5,6-tetrahydronicotinamide-adenine dinucleotide phosphate -> ADP + phosphate + NADPH [Thermotoga maritima, Bacillus subtilis]; substrate binding structure, overview [Bacillus subtilis]; the C-terminal domain of Tm0922, a PF01256 protein, from Thermotoga maritima catalyzes ADP/ATP-dependent NAD(P)H-hydrate dehydratation, substrate binding structure, overview [Thermotoga maritima]
Cofactors: ADP (dependent on, binding structure, overview) [Thermotoga maritima, Bacillus subtilis]; ATP (dependent on, binding structure, overview) [Thermotoga maritima, Bacillus subtilis]
Metals and ions: Mg2+ (required, binding structure, overview) [Thermotoga maritima, Bacillus subtilis]
Function: evolution (the enzyme belongs to the PF01256 family) [Thermotoga maritima, Bacillus subtilis]; catalytic residue is D216 [Bacillus subtilis]; catalytic residue is D431 [Thermotoga maritima]
pH optimum: 8.5 (assay at) [Thermotoga maritima, Bacillus subtilis]
Temperature optimum: 5 °C (assay at) [Bacillus subtilis]; 25 °C (assay at) [Thermotoga maritima]
Crystal structure: purified recombinant protein Tm0922, hanging drop method, 1:1 mixture of a solution containing 25 mg/ml protein and 10 mM ATP with the crystallization buffer composed of 13.5% v/v PEG 400, 0.09 M MgCl2, 5% glycerol, and 0.045 M HEPES, pH 7.5, crystal soaking with metabolite cocktails, X-ray diffraction structure determination and analysis at 2.05-2.8 A resolution, analysis of the PF01256 site [Thermotoga maritima]; purified recombinant protein YxkO, hanging drop method, 1:1 mixture of a solution containing 25 mg/ml protein and 10 mM ATP with the crystallization buffer composed of 13.5% v/v PEG 400, 0.09 M MgCl2, 5% glycerol and 0.045 M HEPES, pH 7.5, crystal soaking with metabolite cocktails, X-ray diffraction structure determination and analysis at 1.5-1.9 A resolution, analysis of the PF01256 site [Bacillus subtilis]
Names used: ADP/ATP-dependent NAD(P)H-hydrate dehydratase [Thermotoga maritima, Bacillus subtilis]; Tm0922 [Thermotoga maritima]; YxkO [Bacillus subtilis]

Petrovova, M.; Tkadlec, J.; Dvoracek, L.; Streitova, E.; Licha, I. NAD(P)H-hydrate dehydratase - a metabolic repair enzyme and its role in Bacillus subtilis stress adaptation (2014), PLoS ONE, 9, e112590 .
Organisms: Bacillus subtilis, Bacillus subtilis 168
Protein: nnrD (P94368) [Bacillus subtilis, Bacillus subtilis 168]
Function: malfunction (the Bacillus subtilis 168 osmosensitive mutant, defective in the yxkO gene, gene yxkO knockout phenotype, overview. Changes in the protein value caused by yxkO disruption are also recorded for GroEL. In the mutant, the increase of protein level occurred in non-stressed conditions, as well when compared to the wild-type due to extension of the lag phase and the decline of the renewing of isocitrate dehydrogenase levels in the mutant according to wild-type after stress exposure, which denotes to failure of stress adaptation and triggers increased levels of GroEL as a result of the devastating effects of both stresses on cellular proteins. Identification of differences in protein levels under osmotic stress and ethanol stress, overview) [Bacillus subtilis]; physiological function (the regulatory adaptive system called general stress response (GSR) is dependent on the SigB transcription factor in Bacillus sp.. The GSR is one of the largest regulon in Bacillus sp., including about 100 genes. The yxkO gene (encoding a putative ribokinase) is recently assigned in vitro as an ADP/ATP-dependent NAD(P)H-hydrate dehydratase and belongs to the SigB operon. YxkO has an impact on the activity of SigB-dependent Pctc promoter and adaptation to osmotic and ethanol stress and potassium limitation respectively. The enzyme might play a significant role in the survival of stressed cells) [Bacillus subtilis]
Variants: construction of a Bacillus subtilis168 yxkO gene knockout mutant encoding a metabolite repair enzyme, transfer of the insertional mutation of the mini-Tn10 transposon to the yxkO gene from an asporogenic genetic background from a previously prepared mutant, for inactivation of the yxkO gene, an integrative vector pMUTIN4 is used. Analysis of gene yxkO knockout phenotype, overview [Bacillus subtilis]
Names used: ADP-dependent (S)-NAD(P)H-hydrate dehydratase (UniProt) [Bacillus subtilis]; ADP/ATP-dependent NAD(P)H-hydrate dehydratase [Bacillus subtilis]; BSU38720 [Bacillus subtilis]; cf. EC 4.2.1.93 [Bacillus subtilis]; NAD(P)H-hydrate dehydratase [Bacillus subtilis]; NNRD [Bacillus subtilis]; YxkO [Bacillus subtilis]